H2BC12 (Homo sapiens): relations recorded in PhosphoSitePlus

H2BC12 has its phosphorylation controlled by AURKB [PMID 21253578, 22267324, 22617229, 24719451, 25884760, 27251275].